Possible Homo sapiens genes, matched automatically to the figure's text: GPX2, PRDX1, GCLC, GCLM, CYP2A6

Caption: Keap1–Nrf2–ARE signaling pathway and downstream antioxidant gene activation. Under basal conditions, Nrf2 is bound to Keap1, a redox-sensitive adaptor protein that recruits Cullin 3 (Cul3)–based E3 ubiquitin ligase complexes, leading to ubiquitination and proteasomal degradation of Nrf2. Upon exposure to ROS or electrophilic stress, critical cysteine residues of Keap1 undergo covalent modifications, preventing Nrf2 degradation. Stabilized Nrf2 accumulates in the cytoplasm, translocates into the nucleus, and heterodimerizes with small Maf proteins to bind antioxidant response elements (AREs) in DNA. This induces the transcription of a wide range of cytoprotective genes, including glutathione peroxidase 2 (GPx2), peroxiredoxin 1 (Prdx1), thioredoxin 1 (Txn1), sulfiredoxin 1 (Srx1), glutamate–cysteine ligase catalytic subunit (GCLC) and modifier subunit (GCLM), glutathione S-transferases (GSTs), NAD(P)H quinone dehydrogenase 1 (NQO1), cytochrome P450 2A6 (CYP2A6), multidrug resistance–associated protein 2 (MRP2), and heme oxygenase 1 (HO-1). Collectively, these enzymes mitigate oxidative damage, detoxify xenobiotics, and maintain redox homeostasis
Paper: Oxidative Stress, Inflammation, and Cellular Senescence in Neuropathic Pain: Mechanistic Crosstalk. Bojan Stojanovic, et al. Antioxidants (Basel). 2025 Oct;14(10). PMC12561125, F6
Pathway figure: Keap1–Nrf2–ARE signaling pathway and downstream antioxidant gene activation
